ARC complex 1

Organism: Homo sapiens

Subunits:
Isobutyryl-CoA dehydrogenase, mitochondrial (ACAD8, UniProt Q9UKU7), EC 1.3.99.-. Has very high activity toward isobutyryl-CoA. Is an isobutyryl-CoA dehydrogenase that functions in valine catabolism. Plays a role in transcriptional coactivation within the ARC complex.
Mediator of RNA polymerase II transcription subunit 1 (MED1, UniProt Q15648). Component of the Mediator complex, a coactivator involved in the regulated transcription of nearly all RNA polymerase II-dependent genes. Mediator functions as a bridge to convey information from gene-specific regulatory proteins to the basal RNA polymerase II transcription machinery. Mediator is recruited to promoters by direct interactions with regulatory proteins and serves as a scaffold for the assembly of a functional preinitiation complex with RNA polymerase II and the general transcription factors.
Mediator of RNA polymerase II transcription subunit 12 (MED12, UniProt Q93074). Component of the Mediator complex, a coactivator involved in the regulated transcription of nearly all RNA polymerase II-dependent genes. Mediator functions as a bridge to convey information from gene-specific regulatory proteins to the basal RNA polymerase II transcription machinery. Mediator is recruited to promoters by direct interactions with regulatory proteins and serves as a scaffold for the assembly of a functional preinitiation complex with RNA polymerase II and the general transcription factors. This subunit may specifically regulate transcription of targets of the Wnt signaling pathway and SHH signaling pathway.
Mediator of RNA polymerase II transcription subunit 13 (MED13, UniProt Q9UHV7). Component of the Mediator complex, a coactivator involved in the regulated transcription of nearly all RNA polymerase II-dependent genes. Mediator functions as a bridge to convey information from gene-specific regulatory proteins to the basal RNA polymerase II transcription machinery. Mediator is recruited to promoters by direct interactions with regulatory proteins and serves as a scaffold for the assembly of a functional preinitiation complex with RNA polymerase II and the general transcription factors.
Mediator of RNA polymerase II transcription subunit 14 (MED14, UniProt O60244). Component of the Mediator complex, a coactivator involved in the regulated transcription of nearly all RNA polymerase II-dependent genes. Mediator functions as a bridge to convey information from gene-specific regulatory proteins to the basal RNA polymerase II transcription machinery. Mediator is recruited to promoters by direct interactions with regulatory proteins and serves as a scaffold for the assembly of a functional preinitiation complex with RNA polymerase II and the general transcription factors.
Mediator of RNA polymerase II transcription subunit 15 (MED15, UniProt Q96RN5). Component of the Mediator complex, a coactivator involved in the regulated transcription of nearly all RNA polymerase II-dependent genes. Mediator functions as a bridge to convey information from gene-specific regulatory proteins to the basal RNA polymerase II transcription machinery. Mediator is recruited to promoters by direct interactions with regulatory proteins and serves as a scaffold for the assembly of a functional preinitiation complex with RNA polymerase II and the general transcription factors. Required for cholesterol-dependent gene regulation. Positively regulates the Nodal signaling pathway.
Mediator of RNA polymerase II transcription subunit 17 (MED17, UniProt Q9NVC6). Component of the Mediator complex, a coactivator involved in the regulated transcription of nearly all RNA polymerase II-dependent genes. Mediator functions as a bridge to convey information from gene-specific regulatory proteins to the basal RNA polymerase II transcription machinery. Mediator is recruited to promoters by direct interactions with regulatory proteins and serves as a scaffold for the assembly of a functional preinitiation complex with RNA polymerase II and the general transcription factors.
Mediator of RNA polymerase II transcription subunit 23 (MED23, UniProt Q9ULK4). Required for transcriptional activation subsequent to the assembly of the preinitiation complex (By similarity). Component of the Mediator complex, a coactivator involved in the regulated transcription of nearly all RNA polymerase II-dependent genes. Mediator functions as a bridge to convey information from gene-specific regulatory proteins to the basal RNA polymerase II transcription machinery. Mediator is recruited to promoters by direct interactions with regulatory proteins and serves as a scaffold for the assembly of a functional preinitiation complex with RNA polymerase II and the general transcription factors. Required for transcriptional activation by adenovirus E1A protein. Required for ELK1-dependent transcriptional activation in response to activated Ras signaling.
Mediator of RNA polymerase II transcription subunit 24 (MED24, UniProt O75448). Component of the Mediator complex, a coactivator involved in the regulated transcription of nearly all RNA polymerase II-dependent genes. Mediator functions as a bridge to convey information from gene-specific regulatory proteins to the basal RNA polymerase II transcription machinery. Mediator is recruited to promoters by direct interactions with regulatory proteins and serves as a scaffold for the assembly of a functional preinitiation complex with RNA polymerase II and the general transcription factors.
Mediator of RNA polymerase II transcription subunit 25 (MED25, UniProt Q71SY5). Component of the Mediator complex, a coactivator involved in the regulated transcription of nearly all RNA polymerase II-dependent genes. Mediator functions as a bridge to convey information from gene-specific regulatory proteins to the basal RNA polymerase II transcription machinery. Mediator is recruited to promoters by direct interactions with regulatory proteins and serves as a scaffold for the assembly of a functional preinitiation complex with RNA polymerase II and the general transcription factors. Required for RARA/RXRA-mediated transcription.
Mediator of RNA polymerase II transcription subunit 26 (MED26, UniProt O95402). Component of the Mediator complex, a coactivator involved in the regulated transcription of nearly all RNA polymerase II-dependent genes. Mediator functions as a bridge to convey information from gene-specific regulatory proteins to the basal RNA polymerase II transcription machinery. Mediator is recruited to promoters by direct interactions with regulatory proteins and serves as a scaffold for the assembly of a functional preinitiation complex with RNA polymerase II and the general transcription factors.
Mediator of RNA polymerase II transcription subunit 4 (MED4, UniProt Q9NPJ6). Component of the Mediator complex, a coactivator involved in the regulated transcription of nearly all RNA polymerase II-dependent genes. Mediator functions as a bridge to convey information from gene-specific regulatory proteins to the basal RNA polymerase II transcription machinery. Mediator is recruited to promoters by direct interactions with regulatory proteins and serves as a scaffold for the assembly of a functional preinitiation complex with RNA polymerase II and the general transcription factors.
Mediator of RNA polymerase II transcription subunit 6 (MED6, UniProt O75586). Component of the Mediator complex, a coactivator involved in the regulated transcription of nearly all RNA polymerase II-dependent genes. Mediator functions as a bridge to convey information from gene-specific regulatory proteins to the basal RNA polymerase II transcription machinery. Mediator is recruited to promoters by direct interactions with regulatory proteins and serves as a scaffold for the assembly of a functional preinitiation complex with RNA polymerase II and the general transcription factors.
Mediator of RNA polymerase II transcription subunit 7 (MED7, UniProt O43513). Component of the Mediator complex, a coactivator involved in the regulated transcription of nearly all RNA polymerase II-dependent genes. Mediator functions as a bridge to convey information from gene-specific regulatory proteins to the basal RNA polymerase II transcription machinery. Mediator is recruited to promoters by direct interactions with regulatory proteins and serves as a scaffold for the assembly of a functional preinitiation complex with RNA polymerase II and the general transcription factors.
Mediator of RNA polymerase II transcription subunit 8 (MED8, UniProt Q96G25). Component of the Mediator complex, a coactivator involved in the regulated transcription of nearly all RNA polymerase II-dependent genes. Mediator functions as a bridge to convey information from gene-specific regulatory proteins to the basal RNA polymerase II transcription machinery. Mediator is recruited to promoters by direct interactions with regulatory proteins and serves as a scaffold for the assembly of a functional preinitiation complex with RNA polymerase II and the general transcription factors. May play a role as a target recruitment subunit in E3 ubiquitin-protein ligase complexes and thus in ubiquitination and subsequent proteasomal degradation of target proteins.